Reaction: benzoyl-CoA,NADPH:oxygen oxidoreductase (3-hydroxylating)
KEGG reaction R02449

Equation:
Benzoyl-CoA + Oxygen + NADPH + H+ <=> 3-Hydroxybenzoyl-CoA + NADP+ + H2O

Compounds:
H2O (C00001, H2O)
NADPH (C00005, C21H30N7O17P3)
NADP+ (C00006, C21H29N7O17P3)
Oxygen (C00007, O2)
H+ (C00080, H)
Benzoyl-CoA (C00512, C28H40N7O17P3S)
3-Hydroxybenzoyl-CoA (C05195, C28H40N7O18P3S)

Substrate-product pairs:
NADPH / NADP+ (RC00001)
Benzoyl-CoA / 3-Hydroxybenzoyl-CoA (RC00490)

Enzymes:
benzoyl-CoA 3-monooxygenase (EC 1.14.13.58)

Cross-references:
RHEA: 23219
